Pathway figure: Abbreviated schema of the shikimate pathway for the generation of L-tyrosine
Paper: Use of 3-Deoxy-D-arabino-heptulosonic acid 7-phosphate Synthase (DAHP Synthase) to Enhance the Heterologous Biosynthesis of Diosmetin and Chrysoeriol in an Engineered Strain of Streptomyces albidoflavus. Álvaro Pérez-Valero, et al. Int J Mol Sci. 2024 Mar;25(5). PMC10931780, F5

Caption: Abbreviated schema of the shikimate pathway for the generation of L-tyrosine. E4P: Erythrose 4-phosphate; PEP: phosphoenolpyruvate; DAHP: 3-Deoxy-D-arabino-heptulosonic acid 7-phosphate: CM/PDH: chorismate mutase/prephenate dehydrogenase
